Proposed model for persistent fibrosis in mice after lung injury
Transforming growth factor β1 (TGFβ1)-induced CD44V6-NOX4 signaling in pathogenesis of idiopathic pulmonary fibrosis. Shibnath Ghatak, et al. J Biol Chem. 2017 Jun 23;292(25):10490-10519. PMC5481559, F14

Proposed model for persistent fibrosis in mice after lung injury. NOX4-derived ROS facilitates TGFβ-mediated fibrosis by inducing differentiation of fibroblasts into myofibroblasts and by synthesis of extracellular matrix proteins. Our studies indicate that NOX4 increases HAS2 expression, and LMWHA enhances NOX4/ROS activity, which provides evidence for a positive-feedback loop between HA and NOX4 activation. ROS then induces cell invasion through the Akt → MMP pathway. Our study also provides evidence that in response to lung injury, CD44V6 induces NOX4 through regulation of TGFβ1/SMAD3 signaling in myofibroblasts, and NOX4 also regulates HAS2 production as well as AP-1-mediated CD44V6 expression. This suggests that the CD44v6 variant and HA are up-regulated by TGFβ1/SMAD3 signaling through a feedback loop requiring the presence of NOX4. These studies thus show the involvement of CD44V6 in TGFβ-induced NOX4 expression, myofibroblast activation, and profibrotic responses.

Automatic matches of the figure's words to Homo sapiens gene names (unchecked): HYAL1, HYAL3, HAS2, NOX4, SMAD3
